L-proline biosynthesis in Thermus thermophilus (strain ATCC 27634 / DSM 579 / HB8)

Class: Amino-acid biosynthesis

Sub-pathway: L-glutamate 5-semialdehyde from L-glutamate
Step 1 of 2: Glutamate 5-kinase, gene proB (TTHA1927), UniProt Q5SH03, EC 2.7.2.11
  L-glutamate + ATP = L-glutamyl 5-phosphate + ADP [RHEA:14877]
  Location: Cytoplasm
  Evidence for the pathway: by sequence model
Step 2 of 2: Gamma-glutamyl phosphate reductase, gene proA (TTHA1928), UniProt Q5SH02, EC 1.2.1.41
  L-glutamate 5-semialdehyde + phosphate + NADP(+) = L-glutamyl 5-phosphate + NADPH + H(+) [RHEA:19541]
  Location: Cytoplasm
  Evidence for the pathway: by sequence model
